GDP-alpha-D-mannose biosynthesis in Xenopus tropicalis (Western clawed frog) (Silurana tropicalis)

Class: Nucleotide-sugar biosynthesis

Sub-pathway: GDP-alpha-D-mannose from alpha-D-mannose 1-phosphate (GTP route)
Step 1 of 1: Mannose-1-phosphate guanylyltransferase catalytic subunit beta, gene gmppb, UniProt Q68EQ1, EC 2.7.7.13
  alpha-D-mannose 1-phosphate + GTP + H(+) <=> GDP-alpha-D-mannose + diphosphate [RHEA:15229]
  Cofactors: Mg(2+)
  Regulation: Enzyme activity is reduced by incorporation into the GMPPA-GMPPB mannose-1-phosphate guanylyltransferase complex. Allosterically inhibited, when part of the GMPPA-GMPPB complex, by GDP-alpha-D-mannose binding to GMPPA.
  Evidence for the pathway: by similarity
